PHO85 (SGD:S000005952)
Organism: Saccharomyces cerevisiae S288C
Type: Gene Ontology causal activity model

Annotated activities:
- PHO85 has cyclin-dependent protein serine/threonine kinase activity [PMID 12407105]
- PHO85 has cyclin-dependent protein serine/threonine kinase activity; input SRL3; part of protein destabilization (input SRL3) [PMID 38233717]
- PHO85 has cyclin-dependent protein serine/threonine kinase activity; input PCL9; input PHO4 [PMID 9593297]
- PHO85 acts in negative regulation of phosphate metabolic process [PMID 3915785]
- PHO85 acts in regulation of lipid metabolic process [PMID 31678512]
- PHO85 acts in negative regulation of calcium-mediated signaling [PMID 16455487]
- PHO85 acts in regulation of cell cycle phase transition [PMID 29146254]
- PHO85 acts in positive regulation of phospholipid biosynthetic process [PMID 27743455]
- PHO85 acts in regulation of nucleocytoplasmic transport [PMID 31422915]
- PHO85 acts in negative regulation of glycogen biosynthetic process [PMID 9584169]
- PHO85 acts in DNA damage response [PMID 16964260]
- PHO85 acts in negative regulation of macroautophagy [PMID 20417603]
- PHO85 acts in regulation of protein stability [PMID 16508019]
- PHO85 acts in negative regulation of transcription by RNA polymerase II [PMID 3915785]
- PHO85 acts in regulation of establishment or maintenance of cell polarity [PMID 17853895]
- PHO85 acts in positive regulation of macroautophagy [PMID 20417603]
- PHO85 acts in regulation of protein localization [PMID 8539622]
- PHO85 acts in regulation of transcription by RNA polymerase II (part of G1/S transition of mitotic cell cycle) [PMID 15738404]
- PHO85 acts in fungal-type cell wall organization [PMID 12077337]
- PHO85 acts in lipid homeostasis [PMID 31678512]
- PHO85 has protein kinase activity [PMID 16319894]
Other statements:
- PHO85 (located in nucleus) [PMID 9853758]
- PHO85 (part of Pho85-Pho80 CDK-cyclin complex) [PMID 8108735]
- PHO85 (part of cyclin-dependent protein kinase holoenzyme complex) [PMID 16611745]